OR52E4 (Homo sapiens): relations recorded in Comparative Toxicogenomics Database

OR52E4 is affected by 2-palmitoylglycerol [PMID 37199045]; Resveratrol [PMID 23557933]; aflatoxin B1 [PMID 27153756]; benzo[a]pyrene [PMID 27901495].